A biochemical reaction

Equation:
[Reduced NADPH---hemoprotein reductase] + Alkane + Oxygen <=> [Oxidized NADPH---hemoprotein reductase] + ROH + H2O

Compounds:
- H2O (C00001, H2O)
- Oxygen (C00007, O2)
- ROH (C01335, HOR)
- Alkane (C01371, HR)
- [Reduced NADPH---hemoprotein reductase] (C03024)
- [Oxidized NADPH---hemoprotein reductase] (C03161)

Substrate-product pairs:
- ROH / Alkane (RC02362)

The reaction described above: alkane,reduced-flavoprotein:oxygen oxidoreductase (RH-hydroxylating)
KEGG reaction R04122

Enzymes:
- unspecific monooxygenase (EC 1.14.14.1)

Comment:
- general reaction

Cross-references:
- RHEA: 17152
